Reaction: NAD+ + R-(-)-3-Methylbutan-2-ol <-> NADH + H+ + 3-Methylbutan-2-one (SABIO-RK)

Drosophila lebanonensis: alcohol dehydrogenase (EC 1.1.1.1).
  NAD+ + R-(-)-3-Methylbutan-2-ol => NADH + 3-Methylbutan-2-one + H+; recombinant; pH 9.5, 23.5 °C; Km(R-(-)-3-Methylbutan-2-ol) 0.00102 M, concentration(R-(-)-3-Methylbutan-2-ol) 5e-05 to 0.1 M, kcat/Km(R-(-)-3-Methylbutan-2-ol) 8000 M^-1 s^-1, kcat 8 s^-1, concentration(NAD+) 0.0005 M